Organism: Homo sapiens

Regulation collected from pathway and interaction resources:
- PRKDC (DNA-dependent protein kinase catalytic subunit) inhibits [this gene product] [PhosphoSite, RLIMS-P, SIGNOR, SPIKE, Sparser, iPTMnet; PMID 22249259, 28392790, 31032946, 18250087]
- PARP1 (Poly [ADP-ribose] polymerase 1) activates [this gene product] [HINT, SPIKE; PMID 18258596, 28190768, 18250087]
- ITCH (E3 ubiquitin-protein ligase Itchy homolog) activates [this gene product] [SIGNOR; PMID 30517763]
- RNF168 (E3 ubiquitin-protein ligase RNF168) inhibits [this gene product] [SIGNOR; PMID 30517763]
- RNF8 (E3 ubiquitin-protein ligase RNF8) inhibits [this gene product] [SIGNOR; PMID 30517763]
- Signalling regulators without a cited paper, each acts on [this gene product]: CHEK2 [HPRD, PhosphoSite, iPTMnet, phosphoELM]
- AR (Androgen receptor) regulates transcription of [this gene product] [HTRIdb; PMID 20610535]
- FOXP3 (Forkhead box protein P3) regulates transcription of [this gene product] [HTRIdb; PMID 20554955]
- Phosphorylation at Ser36 by CHEK2 [HPRD, PhosphoSite, phosphoELM]
- Polyubiquitination at Lys46 by ITCH [SIGNOR; PMID 30517763]
- Phosphorylation at Ser55 by CHEK2 [PhosphoSite]
- Phosphorylation at Ser89 by CHEK2 [PhosphoSite]
- Phosphorylation at Thr92 by CHEK2 [PhosphoSite]
- Phosphorylation at Thr146 by PRKDC [PhosphoSite, RLIMS-P, SIGNOR, Sparser; PMID 22249259]
- Phosphorylation at Thr167 by CHEK2 [PhosphoSite]
- Binding partners, no direction known: F10 [HPRD, SPIKE; PMID 16169070]

Intercellular roles and location: intracellular

Target: H1-2
Identifier: P16403
Protein name: Histone H1.2